C-terminal L-alpha-aminoacyl-L-glutamyl-L-glutamyl-L-tyrosyl-[tubulin] (cpd43043) in ModelSEED biochemistry

Formed in:
- ATP + L-Tyrosine + C-terminal L-alpha-aminoacyl-L-glutamyl-L-glutamyl-[tubulin] <=> ADP + Phosphate + H+ + C-terminal L-alpha-aminoacyl-L-glutamyl-L-glutamyl-L-tyrosyl-[tubulin] (rxn49154)
Consumed in:
- H2O + C-terminal L-alpha-aminoacyl-L-glutamyl-L-glutamyl-L-tyrosyl-[tubulin] <=> L-Tyrosine + C-terminal L-alpha-aminoacyl-L-glutamyl-L-glutamyl-[tubulin] (rxn54291)